Relations of Homo sapiens PMCHL2 in Comparative Toxicogenomics Database, through Pathway Commons
Gene-to-gene relations here were derived automatically, often by joining two papers through a shared chemical. They need not mean that one gene acts on the other.

PMCHL2 is affected by CGP 52608 [PMID 28238834]; aflatoxin B1 [PMID 27153756]; benzo[a]pyrene [PMID 27901495]; paracetamol [PMID 29067470].
PMCHL2 is in a complex with RORA.